MNXR188343: EX M02447

Reaction: alpha-maltohexaose [side 1] = alpha-maltohexaose [side 2]
Mass and charge balanced. Transport between compartments.

The same reaction in each source database:
- BiGG EX_M02447_e (EX M02447): Maltohexaose [model boundary] = Maltohexaose [extracellular]
- BiGG EX_malthx_e (Maltohexaose exchange): Maltohexaose [model boundary] = Maltohexaose [extracellular]
- BiGG MALTHXtexi (Maltohexaose transport via diffusion (extracellular to periplasm) irreversible): Maltohexaose [periplasm] = Maltohexaose [extracellular]
- ModelSEED rxn08870 (maltohexaose transport via diffusion (extracellular to periplasm) irreversible; MALTHXtexi; maltohexaose transport via diffusion irreversible): Maltohexaose [inside] = Maltohexaose [outside]
- VMH MALTHXtex: Maltohexaose [extracellular] => Maltohexaose [periplasm]
